Aldosterone from Steroidogenesis
Source: PathBank, through Pathway Commons. Organism: Homo sapiens.
Pathway Commons derived these pairs by rule from the database's reactions. Any PMIDs belong to those reactions, and may not test the pair.

Relations between its molecules:
- Ile(5)-angiotensin II affects AGTR1.
- HSD3B1 catalyses a step that precedes the step catalysed by CYP21A2 [PMID 1496017, 1864962, 1944309, 2243100, 2770297, 3038528 and 6 more].
- Each of electron donor, dioxygen is consumed under control of CYP21A2.
- NAD(+) is consumed under control of HSD3B1.
- cholesterol is consumed under control of CYP11A1 [PMID 3024157, 9578606, 10888668, 11226075, 16054388, 16199348 and 2 more].
- 18-hydroxycorticosterone is consumed under control of CYP11B2 [PMID 1594605, 2256920, 2592361, 9177280, 9360501, 9625333 and 2 more].
- pregnenolone is consumed under control of HSD3B1 [PMID 1944309, 2243100, 2770297, 12832414, 16023337, 16054388].
- corticosterone is consumed under control of CYP11B2 [PMID 1594605, 2256920, 2592361, 9177280, 9360501, 9625333 and 4 more].
- 11-deoxycorticosterone is consumed under control of CYP11B2 [PMID 1594605, 1741400, 2592361, 9177280, 9360501, 9625333 and 4 more].
- progesterone is consumed under control of CYP21A2 [PMID 1496017, 1864962, 3038528, 3267225, 3487786, 8518786 and 7 more].
- dihydrogen is consumed under control of CYP11B2.
- Each of electron donor, dioxygen is used to produce 11-deoxycorticosterone, acceptor, water.
- NAD(+) is used to produce NADH, hydron, progesterone.
- cholesterol is used to produce pregnenolone [PMID 16232916].
- 18-hydroxycorticosterone is used to produce aldosterone [PMID 2256920, 2592361].
- pregnenolone is used to produce NADH, hydron; progesterone [PMID 16023337].
- corticosterone is used to produce 18-hydroxycorticosterone [PMID 2256920, 2592361].
- 11-deoxycorticosterone is used to produce corticosterone [PMID 1741400, 2592361].
- progesterone is used to produce acceptor, water; 11-deoxycorticosterone [PMID 3038528, 3487786, 16541276, 18381579, 18381580].
- dihydrogen is used to produce corticosterone.
- CYP11A1 controls production of pregnenolone [PMID 11226075, 16054388, 16232916, 19900470].
- CYP11B2 controls production of 18-hydroxycorticosterone [PMID 2256920, 2592361]; corticosterone [PMID 1741400, 2592361, 21384875]; aldosterone [PMID 1741400, 2256920, 2592361, 12525251, 12783697, 15731365 and 4 more].
- CYP21A2 controls production of acceptor, water; 11-deoxycorticosterone [PMID 1864962, 3038528, 3487786, 16541276, 17194026, 18381579 and 1 more].
- HSD3B1 controls production of NADH, hydron; progesterone [PMID 1944309, 2243100, 2770297, 12832414, 16023337, 16054388].
- electron donor reacts with dioxygen, progesterone.
- dioxygen reacts with progesterone.
- NAD(+) reacts with pregnenolone.
- 11-deoxycorticosterone reacts with dihydrogen.
- Found in complexes with one another: AGTR1, GNAQ, GNB1, GNG2 [PMID 7972043, 9238069, 10518015, 14734786, 15004227, 15782186 and 4 more].
- AGTR1 interacts with GNAQ [PMID 17498700]; GNB1, GNG2.
- GNAQ interacts with GNB1 [PMID 26344197, 33961781, 35271311]; GNG2 [PMID 33961781].
- GNB1 interacts with GNG2 [PMID 7972043, 9238069, 9789084, 10339615, 10518015, 10744734 and 25 more].

Genes (8): AGTR1, CYP11A1, CYP11B2, CYP21A2, GNAQ, GNB1, GNG2, HSD3B1
Small molecules (16): 11-deoxycorticosterone; 18-hydroxycorticosterone; Ile(5)-angiotensin II; NAD(+); NADH; acceptor; aldosterone; cholesterol; corticosterone; dihydrogen; dioxygen; electron donor; hydron; pregnenolone; progesterone; water